# GABAA receptor β1 subunit
Class: ligand-gated ion channel
Family: GABAA receptors
Genes: human GABRB1; mouse Gabrb1; rat Gabrb1

Ligands:
TBPS (channel blocker, non-selective; human)
picrotoxin (channel blocker, non-selective; human)